Reaction: H2O + CGP-17520A <-> Substituted beta-amino acid (SABIO-RK)

Bacillus cereus: beta-lactamase (EC 3.5.2.6).
  - CGP-17520A + H2O => Substituted beta-amino acid; rate law Michaelis-Menten; recombinant; pH 6.5, 30 °C; Km(CGP-17520A) 0.0003 ± 1.5e-05 M, kcat 425 s^-1, concentration(unknown compound) 5e-07 M, kcat/Km(CGP-17520A) 1.4e+06 M^-1 s^-1
Stenotrophomonas maltophilia: beta-lactamase (EC 3.5.2.6), P52700. Source: Kinetic analysis of extension of substrate specificity with Xanthomonas maltophilia, Aeromonas hydrophila, and Bacillus cereus metallo-beta-lactamases (PMID 7695305).
  - H2O + CGP-17520A => Substituted beta-amino acid; inhibited by Nitrocefin; rate law Michaelis-Menten; pH 6.5, 30 °C; kcat/Km(CGP-17520A) 5.65e+06 M^-1 s^-1, Km(CGP-17520A) 1.5e-06 ± 1e-08 M, concentration(unknown compound) 5e-07 M, concentration(Nitrocefin) 0.0002 M, kcat 8.5 s^-1